Prkch, protein kinase C, eta (Mus musculus)
===========================================

Lipid-related gene in the LIPID MAPS Proteome Database (LMP002764). Gene ID 18755. UniProt P23298.

Synonyms: Pkch
Alternate names: protein kinase C eta type; PKC-L; nPKC-eta
Map Location: 12 12 C3-D1
EC Number: 2.7.11.13
Catalytic Activity: ATP + a protein = ADP + a phosphoprotein.
Enzyme Regulation: Novel PKCs (PRKCD, PRKCE, PRKCH and PRKCQ) are calcium-insensitive, but activated by diacylglycerol (DAG) and phosphatidylserine. Three specific sites; Thr-513 (activation loop of the kinase domain), Thr-656 (turn motif) and Ser-675 (hydrophobic region), need to be phosphorylated for its full activation.
Function: Calcium-independent, phospholipid- and diacylglycerol (DAG)-dependent serine/threonine-protein kinase that is involved in the regulation of cell differentiation in keratinocytes and pre-B cell receptor, mediates regulation of epithelial tight junction integrity and foam cell formation, and is required for glioblastoma proliferation and apoptosis prevention in MCF-7 cells. In keratinocytes, binds and activates the tyrosine kinase FYN, which in turn blocks epidermal growth factor receptor (EGFR) signaling and leads to keratinocyte growth arrest and differentiation. Associates with the cyclin CCNE1-CDK2-CDKN1B complex and inhibits CDK2 kinase activity, leading to RB1 dephosphorylation and thereby G1 arrest in keratinocytes. In association with RALA activates actin depolymerization, which is necessary for keratinocyte differentiation. In the pre-B cell receptor signaling, functions downstream of BLNK by up-regulating IRF4, which in turn activates L chain gene rearrangement. Regulates epithelial tight junctions (TJs) by phosphorylating occludin (OCLN) on threonine residues, which is necessary for the assembly and maintenance of TJs. In association with PLD2 and via TLR4 signaling, is involved in lipopolysaccharide (LPS)-induced RGS2 down-regulation and foam cell formation. Upon PMA stimulation, mediates glioblastoma cell proliferation by activating the mTOR pathway, the PI3K/AKT pathway and the ERK1- dependent phosphorylation of ELK1. Involved in the protection of glioblastoma cells from irradiation-induced apoptosis by preventing caspase-9 activation. In camptothecin-treated MCF-7 cells, regulates NF-kappa-B upstream signaling by activating IKBKB, and confers protection against DNA damage-induced apoptosis. Promotes oncogenic functions of ATF2 in the nucleus while blocking its apoptotic function at mitochondria. Phosphorylates ATF2 which promotes its nuclear retention and transcriptional activity and negatively regulates its mitochondrial localization. {ECO:0000269 PubMed:11106751, ECO:0000269 PubMed:18780722, ECO:0000269 PubMed:21346190}.
Similarity: Belongs to the protein kinase superfamily. AGC Ser/Thr protein kinase family. PKC subfamily. {ECO:0000305}.
Similarity: Contains 1 AGC-kinase C-terminal domain. {ECO:0000305}.
Similarity: Contains 1 C2 domain. {ECO:0000255 PROSITE- ProRule:PRU00041}.
Similarity: Contains 1 protein kinase domain. {ECO:0000255 PROSITE-ProRule:PRU00159}.
Similarity: Contains 2 phorbol-ester/DAG-type zinc fingers. {ECO:0000255 PROSITE-ProRule:PRU00226}.
Subcellular Location: Cytoplasm {ECO:0000269 PubMed:11106751, ECO:0000269 PubMed:21346190}. Note=Associates with cell membrane during keratinocytes differentiation.
Subunit: Interacts with DGKQ (By similarity). Interacts with FYN and RALA. {ECO:0000250, ECO:0000269 PubMed:11106751, ECO:0000269 PubMed:21346190}.
Tissue Specificity: Predominantly expressed in lung and skin.
KEGG pathways: Inflammatory mediator regulation of TRP channels
GO function: ATP binding (IEA); Ral GTPase binding (IPI); calcium-independent protein kinase C activity (IEA); metal ion binding (IEA)
GO process: negative regulation of glial cell apoptotic process (ISS); positive regulation of B cell receptor signaling pathway (ISS); positive regulation of NF-kappaB transcription factor activity (ISS); positive regulation of glial cell proliferation (ISS); positive regulation of keratinocyte differentiation (IMP); positive regulation of macrophage derived foam cell differentiation (IMP); protein kinase C signaling (IEA); protein phosphorylation (ISS); regulation of tight junction assembly (ISS)
GO component: cell-cell junction (IDA); cytosol (IDA); extracellular vesicular exosome (IEA); plasma membrane (IDA)
Domains: AGC-kinase, C-terminal; C2 domain; Diacylglycerol/phorbol-ester binding; Protein kinase C, delta/epsilon/eta/theta types; Protein kinase C, eta; Protein kinase C-like, phorbol ester/diacylglycerol-binding domain; Protein kinase domain; Protein kinase, ATP binding site; Protein kinase, C-terminal; Protein kinase-like domain; Serine/threonine-protein kinase, active site; Serine/threonine/dual specificity protein kinase, catalytic domain